Spleen development enabled by tlx1 Drer
Organism: Danio rerio
Type: Gene Ontology causal activity model

Activities:
1. activity of tlx1 [mutant phenotype: PMID 36494371]
   is causally upstream of or within spleen development [mutant phenotype: PMID 36494371]
Other statements:
- molecular_function
- spleen development
- tlx1

Gene products: tlx1